Equation: arsenite + A + H2O = arsenate + AH2 + H(+)
Participants:
- arsenite [arsenite(1−)]: CHEBI:29242; formula AsH2O3, charge -1; SMILES [O-][As](O)O
- A [hydrogen acceptor]: CHEBI:13193; formula R, charge 0; SMILES *
- H2O [water]: CHEBI:15377; formula H2O, charge 0; SMILES O
- arsenate [arsenate(2−)]: CHEBI:48597; formula AsHO4, charge -2; SMILES O=[As]([O-])([O-])O
- AH2 [hydrogen donor]: CHEBI:17499; formula H2R, charge 0; SMILES [H]*[H]
- H(+) [hydron]: CHEBI:15378; formula H, charge 1; SMILES [H+]
Reaction SMILES (left to right): [O-][As](O)O.*.[H]O[H]>>O=[As]([O-])([O-])O.[H]*[H].[H+]
Status: approved, chemically balanced.

Enzymes curated in Swiss-Prot (2 proteins, 2 organisms):
- Chrysiogenes arsenatis: arrA (Q5Y818; experimental; PMID:9738904)
- Shewanella sp. (strain ANA-3): arrA (Q7WTU0; experimental; PMID:17951391, PMID:30104376)

Literature: PMID:10649963, PMID:9738904

Enzyme classification: EC 1.20.99.1, arsenate reductase (donor)
Gene Ontology function: GO:0030611 arsenate reductase activity
Cross-references: MetaCyc 1.20.99.1-RXN; KEGG R05752
Rhea entry RHEA:18449.
